# Arbusculin A
KEGG compound C09295

Properties:
- Formula: C15H22O3
- Exact mass: 250.1569
- Mol weight: 250.33

Classification:
- Phytochemical compounds > Terpenoids > Sesquiterpenoids (C15) > Others

Cross-references:
- CAS: 27652-22-8
- PubChem: 11486
- KNApSAcK: C00003213
- NIKKAJI: J20.240A
